KRT1: innate immunity interactions
Curated in InnateDB. Organism: Homo sapiens.

ADRB2 physically associates with KRT1 (physical association). coimmunoprecipitation, epithelial cell, embryonic kidney cell line, PMID 23798571
EEB physically associates with KRT1 (physical association). anti bait coimmunoprecipitation, epithelial cell, prostate gland, PMID 24457600
KIR2DL4 forms a complex with PRKDC, KRT2, HNRNPA2B1, and KRT1 (complex assembly; KIR2DL4 DNA). tandem affinity purification, epithelial cell, embryonic kidney cell line, PMID 20179272
MBL2 physically associates with KRT1 (physical association). anti bait coimmunoprecipitation, endothelial cell, umbilical vein, PMID 11549596